# 3-hydroxy-4-methylanthranilyl-[aryl-carrier protein] 5-monooxygenase
EC 1.14.13.223
Class: Oxidoreductases > Acting on paired donors, with incorporation or reduction of molecular oxygen > With NADH or NADPH as one donor, and incorporation of one atom of oxygen into the other donor
Systematic name: 3-hydroxy-4-methylanthranilyl-[aryl-carrier protein],NADH:oxygen oxidoreductase (5-hydroxylating)
Also called: sibG (gene name)

Reaction
* 3-hydroxy-4-methylanthranilyl-[aryl-carrier protein] + NADH + H+ + O2 = 3,5-dihydroxy-4-methylanthranilyl-[aryl-carrier protein] + NAD+ + H2O

Reactions in KEGG
* 3-Hydroxy-4-methylanthranilyl-[aryl-carrier protein] + NADH + H+ + Oxygen <=> 3,5-Dihydroxy-4-methylanthranilyl-[aryl-carrier protein] + NAD+ + H2O (R11424)

Substrates
* 3-hydroxy-4-methylanthranilyl-[aryl-carrier protein]; NADH; H+; O2

Products
* 3,5-dihydroxy-4-methylanthranilyl-[aryl-carrier protein]; NAD+; H2O

Comment
* A flavoprotein (FAD). The enzyme, characterized from the bacterium Streptosporangium sibiricum, is involved in the biosynthesis of the antitumor antibiotic sibiromycin. The enzyme is not active with free 3-hydroxy-4-methylanthranilate.

Orthologs
* 3-hydroxy-4-methylanthranilyl-[aryl-carrier protein] 5-monooxygenase (sibG, K21280)

History
* EC 1.14.13.223 created 2016

References
* Giessen TW et al. A four-enzyme pathway for 3,5-dihydroxy-4-methylanthranilic acid formation and incorporation into the antitumor antibiotic sibiromycin. Biochemistry 50:5680-92 (2011) PMID:21612226
